Regulon: AllR regulon
Species: Escherichia coli str. K-12 substr. MG1655
Database: RegPrecise 3
Biological process: Allantoin utilization
Effector: Allantoin
Regulator family: IclR
Regulator locus tag: b0506
Regulog: AllR - Enterobacteriales
Regulator type: Transcription factor
Regulation mode: repressor
Size: 10 genes in 3 operons
Method: comparative genomics reconstruction; positions are relative to the first gene's start codon

Regulated operons:
- allA-allR. Site: TTGGAAAAATATTCCAA at -122 (score 6.6). Genes: allA (b0505): ureidoglycolate hydrolase; allR (b0506): transcriptional repressor of allantoin utilization.
- allS. Site: TTGGAATATTTTTCCAA at -124 (score 6.6). Genes: allS (b0504): DNA-binding transcriptional activator of the allD operon.
- gcl-hyi-glxR-ybbW-allB-ybbY-glxK. Site: TTGGAAAAATTTTCCAA at -37 (score 6.7). Genes: gcl (b0507): glyoxylate carboligase; hyi (b0508): hydroxypyruvate isomerase; glxR (b0509): tartronic semialdehyde reductase; ybbW (b0511): putative allantoin transporter, NCS1 family; allB (b0512): allantoinase; ybbY (b0513): putative allantoin transporter; glxK (b0514): glycerate kinase II.
